Reaction: 9,15,9-tricis-zeta-Carotene (MNXM1094247) [side 1] + 2 Plastoquinol (MNXM145595) [side 2] = all-trans-phytoene (MNXM1370263) [side 1] + 2 Plastoquinone (MNXM145596) [side 2]
Not balanced or not checked. Transport between compartments.
Compounds:
- 9,15,9-tricis-zeta-Carotene (MNXM1094247; biggM:tczcaro)
- Plastoquinol (MNXM145595; biggM:pqh2)
- all-trans-phytoene (MNXM1370263; chebi:8191), C40H64, charge 0, SMILES CC(C)=CCC/C(C)=C/CC/C(C)=C/CC/C(C)=C/C=C/C=C(\C)CC/C=C(\C)CC/C=C(\C)CCC=C(C)C
- Plastoquinone (MNXM145596; biggM:pq)

The same reaction in each source database:
- BiGG: 2 Plastoquinol [um] + 9,15,9-tricis-zeta-Carotene [cytosol] = 2 Plastoquinone [um] + All-trans-Phytoene [cytosol]

Names: 15-cis-phytoene:plastoquinone oxidoreductase

Source identifiers: BiGG PHYPQOX
MetaNetX MNXR160712
